EC 4.2.3.74: presilphiperfolanol synthase

Reaction catalysed:
- (2E,6E)-farnesyl diphosphate + H2O = presilphiperfolan-8beta-ol + diphosphate
Comments:
- Presilphiperfolan-8beta-ol is the precursor of botrydial, a phytotoxic sesquiterpene metabolite secreted by the fungus Botryotinia fuckeliana (Botrytis cinerea), the causal agent of gray mold disease in plants.
Class: Lyases (EC 4.-.-.-) > Carbon-oxygen lyases (EC 4.2.-.-) > Acting on phosphates (EC 4.2.3.-)
Rhea reactions: (2E,6E)-farnesyl diphosphate + H2O = presilphiperfolan-8beta-ol + diphosphate (RHEA:27954)
Cofactors recorded on its proteins: Mg(2+) (1)
Pathways recorded on its proteins:
- Secondary metabolite biosynthesis (1)

Swiss-Prot proteins (1 in 1 organisms):
- Botrytis cinerea (Noble rot fungus) (Botryotinia fuckeliana): BOT2 (Q6WP50)
